Reaction: NADH + H+ + 2-Deoxy-D-galactose <-> NAD+ + 2-Deoxy-D-galacitol (SABIO-RK)

Candida intermedia: aldehyde reductase (EC 1.1.1.21). Source: Multiple forms of xylose reductase in Candida intermedia: comparison of their functional properties using quantitative structure-activity relationships, steady-state kinetic analysis, and pH studies (PMID 14690376).
  - H+ + 2-Deoxy-D-galactose + NADH => NAD+ + 2-Deoxy-D-galacitol; rate law Michaelis-Menten; pH 7, 25 °C; concentration(NADH) 0.00022 M, kcat/Km(2-Deoxy-D-galactose) 2.8e+04 M^-1 s^-1, Km(2-Deoxy-D-galactose) 0.000126 M, kcat 3.5 s^-1
Candida tenuis: aldehyde reductase (EC 1.1.1.21), XYL1 (O74237). Source: Studies of the enzymic mechanism of Candida tenuis xylose reductase (AKR 2B5): X-ray structure and catalytic reaction profile for the H113A mutant (PMID 15109252).
  - H+ + NADH + 2-Deoxy-D-galactose => 2-Deoxy-D-galacitol + NAD+; concentration(Enzyme) 5e-07 to 1.15e-05 M, kcat/Km(2-Deoxy-D-galactose) 0.0022 M^-1 s^-1